Organism: Corynebacterium aurimucosum (strain ATCC 700975 / DSM 44827 / CIP 107346 / CN-1) (Corynebacterium nigricans)

Sub-pathway: 5-aminolevulinate from L-glutamyl-tRNA(Glu)
Step 1 of 2: Glutamyl-tRNA reductase, gene hemA (cauri_0298), UniProt C3PKG1, EC 1.2.1.70
  (S)-4-amino-5-oxopentanoate + tRNA(Glu) + NADP(+) = L-glutamyl-tRNA(Glu) + NADPH + H(+) [RHEA:12344]
  Function: Catalyzes the NADPH-dependent reduction of glutamyl-tRNA(Glu) to glutamate 1-semialdehyde (GSA).
  Evidence for the pathway: by sequence model
Step 2 of 2: Glutamate-1-semialdehyde 2,1-aminomutase, gene hemL (cauri_0321), UniProt C3PKI4, EC 5.4.3.8
  (S)-4-amino-5-oxopentanoate = 5-aminolevulinate [RHEA:14265]
  Cofactors: pyridoxal 5'-phosphate
  Location: Cytoplasm
  Evidence for the pathway: by sequence model

Sub-pathway: coproporphyrinogen-III from 5-aminolevulinate
Step 2 of 4: Porphobilinogen deaminase, gene hemC (cauri_0299), UniProt C3PKG2, EC 2.5.1.61
  4 porphobilinogen + H2O = hydroxymethylbilane + 4 NH4(+) [RHEA:13185]
  Cofactors: dipyrromethane
  Function: Tetrapolymerization of the monopyrrole PBG into the hydroxymethylbilane pre-uroporphyrinogen in several discrete steps.
  Evidence for the pathway: by sequence model

Pathway: protoporphyrin-IX biosynthesis (porphyrin-containing compound metabolism) in Corynebacterium aurimucosum (strain ATCC 700975 / DSM 44827 / CIP 107346 / CN-1) (Corynebacterium nigricans).
